Organism: Homo sapiens
Source: TRRUST v2
Content: regulatory links found by sentence-based text mining and checked by hand

Repressed targets (3):
- PTGS2 (prostaglandin-endoperoxide synthase 2): PMID 18419541
- PTPA (protein phosphatase 2 phosphatase activator): PMID 21233840
- PTGER2 (prostaglandin E receptor 2): PMID 18419541

Transcription factor: SETBP1 (SET binding protein 1)
